Curated chemical-gene interactions, Comparative Toxicogenomics Database
Organism: Homo sapiens

The compound results in increased expression of protein:
- NOTCH1 (PMID 31597699)

Interactions in context:
- the compound inhibits the reaction [Arsenic Trioxide results in decreased expression of NOTCH1 protein] (PMID 31597699)
- the compound inhibits the reaction [Arsenic Trioxide results in increased phosphorylation of PLK1 protein] (PMID 31597699)

Compound: RO3280 (MeSH C000601179)
